Organism: Arabidopsis thaliana
Source: ATRM (Arabidopsis Transcriptional Regulatory Map)

Repressed targets (1):
- GL1 (AT3G27920), myb domain protein 0: PMID 17933793

Regulon: TCL1 regulon
Regulator gene: AT2G30432, Homeodomain-like superfamily protein
